(E)-3,7-Dimethylocta-1,6-diene-3,8-diol (cpd02706) in ModelSEED biochemistry

formula C10H18O2, charge 0, mass 170.0; SMILES C=CC(C)(O)CC/C=C(\C)CO; InChIKey NSMIMJYEKVSYMT-RMKNXTFCSA-N

Synonyms: (2E)-2,6-dimethylocta-2,7-diene-1,6-diol; (6E)-8-hydroxylinalool; (6E)-8-Hydroxylinalool; (E)-3,7-dimethylocta-1,6-dien-3,8-diol

KEGG C04433; MetaCyc E-37-DIMETHYLOCTA-16-DIEN-38-DIOL; ChEBI 15662

Formed in:
- O2 + Linalool + AH2 <=> H2O + (E)-3,7-Dimethylocta-1,6-diene-3,8-diol + A (rxn06667, EC 1.14.13.151, 1.14.99.28)
- NADH + O2 + H+ + (+)-Linalool => H2O + NAD + (E)-3,7-Dimethylocta-1,6-diene-3,8-diol (rxn16760, EC 1.14.13.151)
- NADH + O2 + H+ + (-)-Linalool => H2O + NAD + (E)-3,7-Dimethylocta-1,6-diene-3,8-diol (rxn16761, EC 1.14.13.151)
- NADH + O2 + H+ + Linalools => H2O + NAD + (E)-3,7-Dimethylocta-1,6-diene-3,8-diol (rxn20038, EC 1.14.13.-)
- NADH + O2 + H+ + Linalool => H2O + NAD + (E)-3,7-Dimethylocta-1,6-diene-3,8-diol (rxn39458)
- O2 + Reduced flavin + Linalools <=> H2O + H+ + (E)-3,7-Dimethylocta-1,6-diene-3,8-diol + Flavin (rxn44604)
- O2 + Linalool + reduced [NADPH--hemoprotein reductase] <=> H2O + H+ + (E)-3,7-Dimethylocta-1,6-diene-3,8-diol + oxidized [NADPH--hemoprotein reductase] (rxn50080)
Consumed in:
- NADH + O2 + H+ + (E)-3,7-Dimethylocta-1,6-diene-3,8-diol => 2 H2O + NAD + (6E)-8-Oxolinalool (rxn16762, EC 1.14.13.-, 1.14.13.151)
- O2 + (E)-3,7-Dimethylocta-1,6-diene-3,8-diol + Reduced flavin <=> 2 H2O + H+ + Flavin + (6E)-8-Oxolinalool (rxn43213)
- O2 + (E)-3,7-Dimethylocta-1,6-diene-3,8-diol + reduced [NADPH--hemoprotein reductase] <=> 2 H2O + H+ + (6E)-8-Oxolinalool + oxidized [NADPH--hemoprotein reductase] (rxn50085)